# RGS20
Organism: Homo sapiens
Identifier: O76081
Protein name: Regulator of G protein signaling 20

Regulation collected from pathway and interaction resources:
AR (Androgen receptor) regulates transcription of RGS20 [HTRIdb; PMID 20610535]
RELA (Transcription factor p65) induces transcription of RGS20 [HTRI, HTRIdb, DoRothEA confidence D; PMID 18226221]
TP63 (Tumor protein 63) induces transcription of RGS20 [HTRI, HTRIdb, ReMap, DoRothEA confidence B; PMID 17521434]
Binding partners, no direction known: ABL1 [DOMINO, SPIKE; PMID 17474147]; BOLA1 [HINT, SPIKE; PMID 17353931, 33961781, 17145710]; CATSPER1 [HuRI, IntAct; PMID 21516116, 25416956]; CRCT1 [HuRI, IntAct; PMID 25416956, 32296183]; CREB5 [HuRI, IntAct; PMID 25416956, 32296183]; CRK [DOMINO, SPIKE; PMID 17474147]; FASLG [HuRI, InnateDB, IntAct; PMID 25416956, 32296183]; GLRX3 [HINT, IntAct, SPIKE; PMID 17353931, 33961781, 25416956, 29892012, 17145710]; GNAI3 [HINT, HPRD; PMID 12379657, 15488169]; GNAZ [BioGRID, HINT, HPRD, SPIKE; PMID 12414994, 9748279, 12379657, 15488169, 16189514]; HRG [HINT, HuRI; PMID 33961781]; KRTAP4-2 [HuRI, IntAct; PMID 25416956, 32296183]; KRTAP5-6 [HuRI, IntAct; PMID 25416956, 32296183]; KRTAP5-9 [HuRI, IntAct; PMID 25416956, 32296183]; LCE1B [HuRI, IntAct; PMID 25416956, 29892012, 31515488, 32296183]; LCE3E [HuRI, IntAct; PMID 25416956, 32296183]; LCE4A [HuRI, IntAct; PMID 25416956, 32296183]; OTX1 [HuRI, IntAct; PMID 21516116, 25416956, 31515488]; PTPMT1 [HuRI, IntAct; PMID 25416956, 32296183]; STMN2 [HPRD, SPIKE; PMID 11882662, 16189514]; TXLNA [HINT, SPIKE; PMID 17353931, 33961781]

Intercellular roles and location: intracellular, receptor